Pathway: riboflavin biosynthesis
Organism: Bacteroides thetaiotaomicron (strain ATCC 29148 / DSM 2079 / JCM 5827 / CCUG 10774 / NCTC 10582 / VPI-5482 / E50)

Class: Cofactor biosynthesis

Sub-pathway: 2-hydroxy-3-oxobutyl phosphate from D-ribulose 5-phosphate
Step 1 of 1: Riboflavin biosynthesis protein RibBA, gene ribBA (BT_2416), UniProt Q8A528, EC 4.1.99.12, 3.5.4.25
  D-ribulose 5-phosphate = (2S)-2-hydroxy-3-oxobutyl phosphate + formate + H(+) [RHEA:18457]
  GTP + 4 H2O = 2,5-diamino-6-hydroxy-4-(5-phosphoribosylamino)-pyrimidine + formate + 2 phosphate + 3 H(+) [RHEA:23704]
  Cofactors: Mg(2+), Mn(2+), Zn(2+)
  Function: Catalyzes the conversion of D-ribulose 5-phosphate to formate and 3,4-dihydroxy-2-butanone 4-phosphate.
  Function: Catalyzes the conversion of GTP to 2,5-diamino-6-ribosylamino-4(3H)-pyrimidinone 5'-phosphate (DARP), formate and pyrophosphate.
  Evidence for the pathway: by sequence model

Sub-pathway: 5-amino-6-(D-ribitylamino)uracil from GTP
Step 1 of 4: Riboflavin biosynthesis protein RibBA, gene ribBA (BT_2416), UniProt Q8A528, EC 4.1.99.12, 3.5.4.25
  D-ribulose 5-phosphate = (2S)-2-hydroxy-3-oxobutyl phosphate + formate + H(+) [RHEA:18457]
  GTP + 4 H2O = 2,5-diamino-6-hydroxy-4-(5-phosphoribosylamino)-pyrimidine + formate + 2 phosphate + 3 H(+) [RHEA:23704]
  Cofactors: Mg(2+), Mn(2+), Zn(2+)
  Evidence for the pathway: by sequence model
Step 4 of 4: D-ribitol-5-phosphate phosphatase, gene BT_0970, UniProt Q8A947, EC 3.1.3.-, 3.1.3.104
  D-ribitol 1-phosphate + H2O = ribitol + phosphate [RHEA:47652] PMID:25513739
  D-ribitol 5-phosphate + H2O = ribitol + phosphate [RHEA:47648] PMID:25513739
  5-amino-6-(5-phospho-D-ribitylamino)uracil + H2O = 5-amino-6-(D-ribitylamino)uracil + phosphate [RHEA:25197] PMID:25513739
  Cofactors: Mg(2+)
  Function: Catalyzes the dephosphorylation of D-ribitol-5-phosphate and D-ribitol-1-phosphate. Is also able to dephosphorylate 5-amino-6-(5-phospho-D-ribitylamino)uracil, and thus could be involved in the riboflavin biosynthesis pathway.
  Evidence for the pathway: curator inference (PMID:25513739)

Sub-pathway: riboflavin from 2-hydroxy-3-oxobutyl phosphate and 5-amino-6-(D-ribitylamino)uracil
Step 1 of 2: 6,7-dimethyl-8-ribityllumazine synthase, gene ribH (BT_4253), UniProt Q89ZW8, EC 2.5.1.78
  (2S)-2-hydroxy-3-oxobutyl phosphate + 5-amino-6-(D-ribitylamino)uracil = 6,7-dimethyl-8-(1-D-ribityl)lumazine + phosphate + 2 H2O + H(+) [RHEA:26152]
  Evidence for the pathway: by sequence model
